CDP-ascarylose biosynthesis (MetaCyc pathway; reactions matched in BKMS-react)

1. CDP-4-dehydro-3,6-dideoxy-D-glucose <=> CDP-4-dehydro-3,6-dideoxy-D-glucose epimer
   enzyme:  (EC 5.1.3);  (EC 5.1.3.M5)
   note: natural substrates
   ids: KEGG R08708; MetaCyc RXN-9188
2. CDP-4-dehydro-3,6-dideoxy-D-glucose epimer + NADPH + H+ <=> CDP-ascarylose + NADP+
   enzyme:  (EC 1.1.1);  (EC 1.1.1.M47)
   note: NADH (see R08709); natural substrates
   ids: KEGG R08710; MetaCyc RXN-9161
3. CDP-4-dehydro-3,6-dideoxy-D-glucose epimer + NADH + H+ <=> CDP-ascarylose + NAD+
   enzyme:  (EC 1.1.1);  (EC 1.1.1.M47)
   note: NADPH (see R08710); natural substrates
   ids: KEGG R08709; MetaCyc RXN-9161_WOP
Gene names in square brackets are Swiss-Prot proteins with that EC number.